Reaction: D-glucose = D-mannose
Mass and charge balanced.

The same reaction in each source database:
- BiGG: D-Glucose = D-Mannose

Names: Manose epimerase

Source identifiers: BiGG MANE
MetaNetX MNXR159542
